Curated chemical-gene interactions, Comparative Toxicogenomics Database
Organism: Mesocricetus auratus

The compound results in increased expression of mRNA:
- CYP1A1, CYP1A2 (PMID 34363982)

The compound binds to protein:
- AHR (PMID 17431010)

Effects on cell and tissue processes:
- the compound results in increased regulation of organ growth, in Liver (PMID 6661579)

Compound: Tetrachlorodibenzodioxin (MeSH D013749)
